Possible Homo sapiens genes, matched automatically to the figure's text: CYP2C19, CYP2B6

Caption: A quantitative scheme of bupropion metabolism profile in humans. The percentage below each metabolite represents the percentages of the total oral bupropion dose (150 mg in this case) excreted in urine as a percentage of daily dose of bupropion as the compound at steady state. These numbers were estimated using a 24-hour urine collection. The quantitative aspects were estimated using the study published by . The metabolic pathway data were compiled from , , , , , , (, , and . More than 20 bupropion metabolites have been identified; some poorly characterized secondary and tertiary metabolites are not shown on this figure. After 7 days of 150 mg/day bupropion treatment, the steady-state plasma level of bupropion is 29 ng/ml, OH-BUP is 400 ng/ml, EB is 32 ng/ml, and TB is 175 ng/ml (). However, these metabolites account for a very small percentage of the total bupropion dose in urine; this suggests that other uncharacterized bupropion metabolites may still be quantitatively important in bupropion clearance.
Paper: Gene Variants in CYP2C19 Are Associated with Altered In Vivo Bupropion Pharmacokinetics but Not Bupropion-Assisted Smoking Cessation Outcomes. Andy Z. X. Zhu, et al. Drug Metab Dispos. 2014 Nov;42(11):1971-1977. PMC4201132, F1
Pathway figure: A quantitative scheme of bupropion metabolism profile in humans
